Trappc3 (MGI:MGI:1351486)
Organism: Mus musculus
Type: Gene Ontology causal activity model

Annotated activities:
- Trappc3 acts causally upstream of or within endoplasmic reticulum to Golgi vesicle-mediated transport [PMID 15728249]
- Trappc3 has protein binding; input Trappc5 [PMID 17027922]
- Trappc3 has protein binding; input Trappc1 [PMID 17027922]
- Trappc3 has protein binding; input Trappc2 [PMID 17027922]
Other statements:
- Trappc3 (located in Golgi membrane) [PMID 15728249]
- Trappc3 (located in cytosol) [PMID 15728249]
- Trappc3 (part of TRAPP complex) [PMID 17027922]